ACBD6 (acyl-CoA binding domain containing 6)
Signalling relations curated in SPIKE. Organism: Homo sapiens.

Upstream: MYC activates (+) ACBD6 by transcription regulation. MYC putative target genes [Zeller 2006, PMID 17093053]